L-arginine biosynthesis in Desulfatibacillum aliphaticivorans

Class: Amino-acid biosynthesis

Sub-pathway: L-arginine from L-ornithine and carbamoyl phosphate
Step 2 of 3: Argininosuccinate synthase, gene argG (Dalk_0409), UniProt B8FH30, EC 6.3.4.5
  L-citrulline + L-aspartate + ATP = 2-(N(omega)-L-arginino)succinate + AMP + diphosphate + H(+) [RHEA:10932]
  Location: Cytoplasm
  Evidence for the pathway: by sequence model
Step 3 of 3: Argininosuccinate lyase, gene argH (Dalk_0410), UniProt B8FH31, EC 4.3.2.1
  2-(N(omega)-L-arginino)succinate = fumarate + L-arginine [RHEA:24020]
  Location: Cytoplasm
  Evidence for the pathway: by sequence model
